MNXR117137: RXN-11753.c

Reaction: streptothricin D (MNXM739146) + H2O (WATER) = streptothricin D acid (MNXM739148)
Mass and charge balanced.
Compounds:
- streptothricin D (MNXM739146; chebi:60829), C31H63N12O10, charge 5, SMILES NC(=O)O[C@@H]1[C@@H](O)[C@@H](NC(=O)C[C@@H]([NH3+])CCCNC(=O)C[C@@H]([NH3+])CCCNC(=O)C[C@@H]([NH3+])CCC[NH3+])[C@H](/[NH+]=C2\N[C@@H]3[C@H](O)CNC(=O)[C@H]3N2)O[C@@H]1CO
- H2O (WATER; mnx:WATER), H2O, charge 0, SMILES [H]O[H]
- streptothricin D acid (MNXM739148; chebi:60839), C31H65N12O11, charge 5, SMILES NC(=O)O[C@@H]1[C@@H](O)[C@@H](NC(=O)C[C@@H]([NH3+])CCCNC(=O)C[C@@H]([NH3+])CCCNC(=O)C[C@@H]([NH3+])CCC[NH3+])[C@H](/[NH+]=C2\N[C@H]([C@H](O)C[NH3+])[C@@H](C(=O)[O-])N2)O[C@@H]1CO
EC numbers: 3.5.2; 3.5.2.-; 3.5.2.19 (streptothricin hydrolase)

The same reaction in each source database:
- MetaCyc RXN-11753: streptothricin D + H2O = streptothricin D acid
- Rhea 28142: streptothricin D + H2O = streptothricin D acid
- ModelSEED rxn22106 (RXN-11753.c): H2O + streptothricin D = streptothricin D acid
